# Preprohormone cleavage, POMC
KEGG network element N01916, Homo sapiens
Type: Reference

## Definition
POMC -- PCSK1/2/3 -> MSH,Opioids

## Steps
1) POMC is converted or moved to MSH,Opioids (alpha-Melanotropin, beta-Melanotropin, gamma-Melanotropin, Corticotropin, beta-Endorphin, MET-enkephalin) by PCSK1/2/3 (PCSK1, PCSK2, FURIN).

## Metabolites
alpha-Melanotropin (C02758)
beta-Melanotropin (C16136)
gamma-Melanotropin (C16137)
Corticotropin (C02017)
beta-Endorphin (C02210)
MET-enkephalin (C11684)

## Genes
POMC; proopiomelanocortin (GeneID 5443)
PCSK1; proprotein convertase subtilisin/kexin type 1 (GeneID 5122)
PCSK2; proprotein convertase subtilisin/kexin type 2 (GeneID 5126)
FURIN; furin, paired basic amino acid cleaving enzyme (GeneID 5045)

## Network maps
Neuroactive ligand signaling (nt06544)

## References
Cawley NX et al. 60 YEARS OF POMC: Biosynthesis, trafficking, and secretion of pro-opiomelanocortin-derived peptides. J Mol Endocrinol 56:T77-97 (2016) doi:10.1530/JME-15-0323
Rullo L et al. Opioid system and related ligands: from the past to future perspectives. J Anesth Analg Crit Care 4:70 (2024) doi:10.1186/s44158-024-00201-2
